Cfh PMID:21148255
GO-CAM causal activity model. Organism: Mus musculus.

Activities:
1. activity of Cfh [PMID 21148255]
   is causally upstream of or within step 2 (inflammatory response to wounding) [PMID 21148255]

2. inflammatory response to wounding
   input: Hc [PMID 21148255]

3. activity of Hc [PMID 21148255]
   is causally upstream of or within step 4 (inflammatory response to wounding) [PMID 21148255]

4. inflammatory response to wounding
   input: Cfh [PMID 21148255]

Gene products: Cfh, Hc